# Ronacaleret hydrochloride (USAN)
KEGG drug D08991

Properties:
- Formula: C25H31F2NO4. HCl
- Exact mass: 483.1988
- Mol weight: 483.97

Efficacy:
- Osteoporosis agent, Calcium-sensing receptor antagonist

Targets:
- CASR

Classification:
- Target-based classification of drugs > G Protein-coupled receptors > Metabotropic glutamate receptor family > Calcium-sensing > CASR

Comment:
- Treatment of osteoporosis

Cross-references:
- CAS: 702686-96-2
- PubChem: 96025674
- LigandBox: D08991
